Lck
Human herpesvirus 8, Phospho.ELM

Substrates and sites (1):
- Q91GT2: Y480 QAATQPTDDLYEEVLFPRN; PMID 12915550
